DHCR24 (Homo sapiens): relations recorded in HumanCyc
These relations were computed from reaction records, so a cited paper may support only one of the underlying steps.

DHCR24 catalyses a step that precedes the step catalysed by CH25H [PMID 6833883, 9852097, 11519011, 17015489, 17984220, 18216769 and 2 more]; CYP7A1 [PMID 1175606, 2384150, 6833883, 7925343, 11013305, 11519011 and 11 more]; POR [PMID 11519011, 21147774]; SOAT1 [PMID 6833883, 8049197, 8407899, 9020103, 9756920, 9857049 and 11 more]; SOAT2 [PMID 8049197, 8407899, 9756920, 10438503, 11519011, 11584272 and 2 more]; SULT2B1 [PMID 11519011, 12145317].